SIRT1-mediated FoxOs pathways protect against apoptosis by promoting autophagy in osteoblast-like MC3T3-E1 cells exposed to sodium fluoride
SIRT1-mediated FoxOs pathways protect against apoptosis by promoting autophagy in osteoblast-like MC3T3-E1 cells exposed to sodium fluoride. Xiaolong Gu, et al. Oncotarget. 2016 Oct 4;7(40):65218-65230. PMC5323150, F12

(A) Oxidative stress induces the phosphorylation, acetylation and monoubiquitination of FoxO factors at a number of regulatory sites by several factors. In response to oxidative stress, FoxO factors translocate to the nucleus and bind to the deacetylase SIRT1, and specific genes involved in cell-cycle arrest and the response to stress are recruited. p27, cyclin-dependent kinase inhibitor; MnSOD, manganese superoxide dismutase; Bim, pro-apoptotic Bcl2-interacting mediator of cell death; Gadd45α, growth arrest- and DNA damage-inducible gene 45 α. (Dervis A M Salih and Anne Brunet./Curr Opin Cell Biol. 2008; 20(2): 126–136). (B) Fluoride induces ROS generation resulting in cell apoptosis. Meanwhile, fluoride activates SIRT1 through the JNK/c-Jun pathway. Activation of SIRT1 protects against fluoride-induced osteoblast apoptosis probably through two following mechanisms: SIRT1-FoxO1-Rab7 axis and SIRT1-FoxO3-Binp3 axis via autophagy promotion.

Candidate Homo sapiens genes, from OCR of the figure and alias matching: SIRT1, MST1, GADD45A
Candidate Mus musculus genes, from OCR of the figure and alias matching: ac, Sirt1, Mst1, Rab7, Gadd45a
